Pathway figure: Key neuronal signalling pathways are downregulated in fast growing in vivo juvenile liver fluke
Paper: Transcriptomic analysis supports a role for the nervous system in regulating growth and development of Fasciola hepatica juveniles. Emily Robb, et al. PLoS Negl Trop Dis. 2022 Nov;16(11):e0010854. PMC9639813, F6
Candidate Homo sapiens genes, from OCR of the figure and alias matching: POR, SYP, PEPE, GAN

Caption: Components of classical neurotransmission are downregulated in in vivo maintained juvenile liver fluke (A). Differential expression of nervous system components of the synaptic vesicle cycle, cholinergic signalling and glutamatergic signalling. Fasciola hepatica homologues of human components enclosed in rectangular boxes. Green = downregulated in vivo, red = upregulated in vivo, grey = not differentially expressed, X = not present in F. hepatica genome (PRJEB25283). Abbreviations: SYT, synaptotagmin; VAMP, vesicle associated membrane protein; Rab3a, ras-related protein; RIM, regulating synaptic membrane exocytosis protein; MUNC(-13, -18), syntaxin binding protein; SNAP25, synaptosome associated protein; VGCC, voltage-gated calcium channel; NSF, N-ethylmaleimide sensitive factor; αSNAP, NSF associated protein; AP2, adaptor related protein complex 2; ChAT, choline O-acetyltransferase; AChE, acetylcholinesterase; vAChT, vesicular acetylcholine transporter; CHT, high affinity choline transporter; Gi/o, guanine nucleotide-binding protein; mAChR, muscarinic acetylcholine receptor; nAChR, nicotinic acetylcholine receptor; GLNT, amino acid transporter; GLS, glutaminase; vGLUT, vesicular glutamate transporter; GRK, G protein-coupled receptor kinase; AC, adenylate cyclase 1; PKA, protein kinase A; EAAT, glial high affinity glutamate transporter; mGluR, muscarinic glutamate receptor; GluCl, glutamate-gated chloride channel; KA, kainate type ionotropic glutamate receptor; NMDA, NMDA type ionotropic glutamate receptor; DELTA, delta type ionotropic glutamate receptor. Components of neuropeptidergic signalling pathway are downregulated in in vivo juvenile liver fluke (B). Heatmap showing differentially expressed genes associated with neuropeptidergic signalling in Fasciola hepatica.
